4-phenyl-2-propionamidotetraline
Rattus norvegicus, Comparative Toxicogenomics Database, MeSH C114459

Interactions in context:
- 4-phenyl-2-propionamidotetraline inhibits the reaction [2-iodomelatonin inhibits the reaction [Potassium deficiency results in increased activity of CASP3 protein]] (PMID 14962062)

Effects on cell and tissue processes:
- 4-phenyl-2-propionamidotetraline inhibits the reaction [2-iodomelatonin inhibits the reaction [Potassium deficiency results in increased apoptotic process]], in Cerebellum, Neurons, Cells, Cultured (PMID 14962062)
- 4-phenyl-2-propionamidotetraline results in decreased leukocyte tethering or rolling, in Leukocytes (PMID 11711054)
- luzindole inhibits the reaction [4-phenyl-2-propionamidotetraline results in decreased leukocyte tethering or rolling], in Leukocytes (PMID 11711054)
- 4-phenyl-2-propionamidotetraline inhibits the reaction [2-iodomelatonin inhibits the reaction [Potassium deficiency affects monoatomic ion transport]], in Cerebellum, Neurons, Cells, Cultured (PMID 14962062)
